Relations of Homo sapiens GAD1 in HumanCyc, through Pathway Commons
Pathway Commons derived these pairs by rule from the database's reactions. Any PMIDs belong to those reactions, and may not test the pair.

GAD1 catalyses a step that follows the step catalysed by AADAT [PMID 10673368, 12126930, 18620547]; AASS [PMID 235294, 1169916, 10673368, 10775527]; ALDH4A1 [PMID 3944130, 8621661, 10673368, 22516612]; ASNS [PMID 1924293, 2564390, 2886907, 8088791, 10673368, 14691540 and 2 more]; BCAT1 [PMID 1924293, 6933702, 8088791, 9165094, 10673368, 14691540 and 3 more]; BCAT2 [PMID 6933702, 10673368, 11170829]; CAD [PMID 19472, 1924293, 2565865, 4684686, 8088791, 8619816 and 4 more]; CISD1 [PMID 10673368, 36194135]; CTPS1 [PMID 10673368, 10899599, 14691540, 16179339, 16759710, 16820675 and 1 more]; CTPS2 [PMID 1924293, 8088791, 10673368, 10899599, 14691540, 16179339 and 3 more]; FTCD [PMID 1924293, 7901203, 8088791, 10673368, 10773664, 12815595 and 3 more]; GFPT1 [PMID 1460020, 1924293, 8088791, 10198162, 10673368, 11842094 and 4 more]; GFPT2 [PMID 1460020, 1924293, 8088791, 10198162, 10673368, 11842094 and 4 more]; GGT5 [PMID 9080, 19463, 2573352, 8813074, 10673368, 14691540 and 7 more]; GLS [PMID 10673368, 10719215]; GLS2 [PMID 10673368, 17267261]; GMPS [PMID 1924293, 7706277, 8088791, 8089153, 10673368, 14691540 and 3 more]; GOT1 [PMID 1924293, 2225456, 2241899, 3346220, 6930651, 7113743 and 9 more]; GOT1L1 [PMID 10673368]; GOT2 [PMID 10673368, 17442055, 21998747]; GPT [PMID 1924293, 1931970, 8088791, 10673368, 11863375]; GPT2 [PMID 1924293, 8088791, 10673368, 11863375]; KYAT1 [PMID 1924293, 8088791, 8908429, 10559215, 10673368, 10756023 and 3 more]; KYAT3 [PMID 10673368]; NADSYN1 [PMID 1924293, 8088791, 10673368, 12547821, 14691540, 16759710 and 1 more].
GAD1 catalyses a step that follows the step catalysed by OPLAH [PMID 1924293, 8088791, 9516961, 9751079, 10673368, 14691540 and 3 more]; PFAS [PMID 8110788, 10673368, 14691540, 16759710, 17767149, 18388293]; PPAT [PMID 762062, 1924293, 4348202, 4726295, 8088791, 8106516 and 7 more]; PSAT1 [PMID 10673368, 12633500]; SLC1A1 [PMID 1924293, 7914198, 8088791, 10673368, 11242046, 14530974 and 5 more]; SLC1A2 [PMID 1924293, 7521911, 8088791, 10673368, 11242046, 14530974 and 6 more]; SLC1A3 [PMID 10673368, 11242046, 14691540, 14730707, 16116111, 16759710 and 2 more]; SLC1A6 [PMID 1924293, 8088791, 10673368, 11242046, 14530974, 14691540 and 4 more]; TAT [PMID 6128088, 7999802, 10673368, 14691540, 16602095, 16640556 and 3 more].
GAD1 catalyses a step that precedes the step catalysed by CARNS1 [PMID 10673368, 20097752]; SLC32A1 [PMID 1924293, 8088791, 10673368, 12750892, 14691540, 15383652 and 2 more].